Caption: IPP biosynthetic pathway in the E. coli transformants. The subsequent reactions leading to the formation of IPP or DMAPP from MECDP remain to be elucidated. X, unidentified biosynthetic intermediate of the nonmevalonate pathway.
Paper: An unusual isopentenyl diphosphate isomerase found in the  mevalonate pathway gene cluster from Streptomyces sp.  strain CL190. Kazuhide Kaneda, et al. Proc Natl Acad Sci U S A. 2001 Jan 30;98(3):932-937. PMC14687, F1
Pathway figure: IPP biosynthetic pathway in the E
